Biosynthesis of swainsonine in Alternaria oxytropis

Organism: Alternaria oxytropis (NCBI taxon 570715)
Biosynthetic class: NRPS, Type I; PKS
Locus: KY365741.1
Annotation: completeness unknown, quality questionable.

Compounds
- swainsonine: C8H15NO3, 173.1052 Da; SMILES C1C[C@H]([C@@H]2[C@@H]([C@@H](CN2C1)O)O)O

Assembly line
Module Unk01 on swnK (NRPS type1): adenylation selecting benzoxazolinate [Structure-based inference; Homology]

Genes, in cluster order
- AQV04225.1: putative amino acid transporter. predicted role: biosynthetic, additional
- swnR (AQV04226.1): SwnR
- swnN (AQV04227.1): SwnN. domain order PKS_KR
- swnH1 (AQV04228.1): SwnH1. predicted role: biosynthetic, additional; domains PhyH
- swnH2 (AQV04229.1): SwnH2. predicted role: biosynthetic, additional; domains PhyH
- swnK (AQV04230.1): SwnK. predicted role: biosynthetic; domain order AMP-binding - PCP - PKS_KS(Modular-KS) - PKS_AT - PKS_KR - PKS_PP - TD

References: PMID 28381497